Pathway figure: Rhein and rhubarb similarly protect the blood-brain barrier after experimental traumatic brain injury via gp91phox subunit of NADPH oxidase/ROS/ERK/MMP-9 signaling pathway
Paper: Rhein and rhubarb similarly protect the blood-brain barrier after experimental traumatic brain injury via gp91phox subunit of NADPH oxidase/ROS/ERK/MMP-9 signaling pathway. Yang Wang, et al. Sci Rep. 2016;6:37098. PMC5128794, F7

Caption: Trauma is responsible for inducing sudden biochemical changes that occur at the time of impact. During TBI, gp91phox is immediately upregulated. Subsequently, ROS overproduction by NADPH oxidase contributes to BBB damage and brain edema formation through the activation of downstream signaling molecules. After TBI, ROS activates ERK1/2, inducing increased MMP-9 synthesis and ZO-1 degradation. Inhibition of gp91phox-triggered ROS production may help prevent the disruption of the BBB and brain edema post-TBI. In the present study, rhubarb is reported to be an effective inhibitor of gp91phox-derived ROS production as a treatment for TBI. The underlying mechanisms include ROS-mediated ERK1/2 induction, followed by MMP-9 degradation and increased ZO-1 expression. Furthermore, rhein exerted similar neuroprotective effects as its parent herb rhubarb through the signaling pathway described above.
